Ketotifen
organism not stated, Comparative Toxicogenomics Database, MeSH D007665

Ketotifen results in decreased activity of protein:
- HRH1 (PMID 16386349)

Interactions in context:
- Ketotifen binds to and results in decreased activity of HRH1 protein (PMID 10029352, 12431041, 16117696)

Effects on cell and tissue processes:
- Ketotifen promotes the reaction [Isoproterenol results in decreased histamine secretion mediated by immunoglobulin] (PMID 1711281)
- Ketotifen inhibits the reaction [TAC1 protein results in increased leukocyte degranulation], in Stomach, Mast Cells (PMID 7507874)
- Ketotifen inhibits the reaction [TAC1 protein results in increased leukocyte degranulation], in Mast Cells (PMID 10564113)
